GRM1 (glutamate receptor, metabotropic 1)
Signalling relations curated in SPIKE. Organism: Homo sapiens.

- Member of: GLUTAMATE receptors (family)
- Interacts with: ADORA1 (IP) [PMID 16713569]; GAPDH (IP) [PMID 16713569]; KPNA3 (IP) [PMID 19084525]; KPNA1 (IP) [PMID 19084525]